A KEGG ortholog group

## Reactions catalysed
  UDP-N-acetyl-D-glucosamine + [Protein]-L-serine <=> UDP + G12573 (R09304)
  UDP-N-acetyl-alpha-D-glucosamine + [Protein]-L-serine <=> UDP + [Protein]-3-O-(N-acetyl-D-glucosaminyl)-L-serine (R09676)

## Pathways
  Other types of O-glycan biosynthesis (map00514)
  Polycomb repressive complex (map03083)
  Insulin resistance (map04931)

## Diseases
  X-linked intellectual developmental disorder (H00480)

## Functional classification
  KEGG Orthology (KO) > Brite Hierarchies > Protein families: metabolism > Glycosyltransferases
  KEGG Orthology (KO) > Brite Hierarchies > Protein families: genetic information processing > Chromosome and associated proteins
  Enzymes > 2. Transferases > 2.4  Glycosyltransferases > 2.4.1  Hexosyltransferases > 2.4.1.255  this ortholog
  Glycosyltransferases > O-Glycan biosynthesis > O-linked GlcNAc type
  Chromosome and associated proteins > Eukaryotic type > Histone modification proteins > HAT complexes > NSL complex
  Chromosome and associated proteins > Eukaryotic type > Histone modification proteins > Polycomb repressive complex (PRC) and associated proteins > PR-DUB complex
  Glycosyltransferase reactions [br08203.html] > N-Acetylglucosaminyltransferase reactions

This ortholog is protein O-GlcNAc transferase.
KEGG ortholog K09667
Symbol: OGT
EC: 2.4.1.255

## Genes in model organisms
  Homo sapiens (human): OGT
  Mus musculus (house mouse): Ogt
  Drosophila melanogaster (fruit fly): sxc
  Caenorhabditis elegans (nematode): ogt-1
  Arabidopsis thaliana (thale cress): SEC, SPY
  Rattus norvegicus (rat): Ogt
  Danio rerio (zebrafish): ogt.1, ogt.2
  Oryza sativa japonica (Japanese rice): 107276395, 107277461, SPY

## Cross-references
  GO: 0097363
  CAZy: GT41

## References
  Lubas WA et al. O-Linked GlcNAc transferase is a conserved nucleocytoplasmic protein containing tetratricopeptide repeats. J Biol Chem 272:9316-24 (1997) PMID:9083068
